EC 3.4.21.75: Furin (BRENDA) (part 6 of 10)
Reaction: Release of mature proteins from their proproteins by cleavage of -Arg-Xaa-Yaa-Arg-/- bonds, where Xaa can by any amino acid and Yaa is Arg or Lys. Releases albumin, complement component C3 and von Willebrand factor from their respective precursors
Expression in Homo sapiens: up-regulated (cytokine transforming growth factor TGF-beta stimulates furin mRNA expression in HepG2 cells) [Bourne 2011]; furin expression is detected in all rhabdomyosarcoma cell lines tested at high levels, while myoblasts and fibroblasts show low levels of furin transcripts [Hajdin 2010]; up-regulated (in heaptitis C virus-infected cells, furin expression is upregulated about 3fold) [Presser 2011]; up-regulated (forskolin induces the enzyme expression in choriocarcinoma cells) [Zhou 2013]; up-regulated (furin expression is upregulated by the Th1 hallmark cytokine interleukin-12. T cell activation via T cell receptor induces furin expression) [Ortutay 2015]
Localisation in Homo sapiens: Golgi trans-face (cleavage of the furin propeptide occurs in the endoplasmic reticulum and is necessary but not sufficient for transport of furin out of this compartment) [Creemers 1995]; Golgi membrane [Molloy 1992]; Golgi membrane (the membrane-bound enzyme undergoes post-translational processing to produce a soluble form of the enzyme that can be secreted) [Vidricaire 1993]; Golgi apparatus (trans Golgi network) [Krysan 1999, Cameron 2000]; Golgi trans face [Wang 2004]; cell surface [Koo 2006, Komiyama 2009, Remacle 2010, Hagiwara 2010, Susan-Resiga 2011]; Golgi apparatus [Han 2007, Cousin 2009, Remacle 2010]; cytoplasm [Page 2007, Portela-Gomes 2008, Ikonomov 2009]; endoplasmic reticulum (furin-propeptide complex is restricted to the endoplasmic reticulum by a PACS-2- and COPI-dependent mechanism. His69 is a pH sensor that allows enzyme activation following transport of the furin-propeptide complex from the endoplasmic reticulum to the mildly acidic TGN/endosomal system) [Feliciangeli 2006]; soluble [Benjannet 2006]; trans-Golgi network [Follis 2006, Tafesse 2014, Ginefra 2018]; intracellular [Cousin 2009, Susan-Resiga 2011]; furin is present both in the intracellular secretory pathway and at the cell surface [Remacle 2010]; secretory vesicle [Remacle 2010]; plasma membrane [Hagiwara 2010]; endosome (hypoxia triggers relocalization of furin from the trans-Golgi network to endosomomal compartments and the cell surface in cancer cells) [Arsenault 2012]; Golgi apparatus (hypoxia triggers relocalization of furin from the trans-Golgi network to endosomomal compartments and the cell surface in cancer cells) [Arsenault 2012]; membrane [Hajdin 2010]; endosome [Tafesse 2014, Ginefra 2018]; furin is a protease localized in the trans-Golgi network and in late endocytic compartments [Tafesse 2014]; complementary subcellular distribution of bioactive furin and proprotein convertase PC7. Furin activity in endosomes is 10fold less inhibited by decanoyl-RVKR-chloromethylketone and enriched over 3fold in endosomes compared to the trans-Golgi network. Development of targeted compartment-specific biosensors. Endogenous PC7, which resists the inhibitor, is active in distinct vesicles. The distribution of proprotein convertase activities at the tissue level are monitored by introduction of biosensor CLIP (cell-linked indicator of proteolysis). CLIP v.3 is suitable for ratiometric imaging without interference by FRET and can estimate PC activity in exocytic compartments, whereas CLIP v.4 can be used as a FRET-based biosensor to quantify PC activities in specific intracellular vesicles. Fusion to the cytosolic tail of PC7 directs CLIP v.4 to compartments that harbor furin activity, but not full-length PC7 [Ginefra 2018]
Localisation in Homo sapiens: nucleus [Van Lam van 2019]; extracellular (the enzyme contains a signal peptide (amino acids 1-25) and is secreted) [Mamedov 2019]
Source tissue in Homo sapiens: HEK-293 cell [Wang 2004, Benjannet 2006, Hagiwara 2010, Harihar 2014]; HEK-293F cell [Koo 2006]; absent from LoVo cells [Anders 2006]; HEp-2 cell [Kurmanova 2007]; LoVo cell [Kurmanova 2007]; blood [Pesu 2006]; preferentially expressed in T helper 1 cells in a Stat4-dependent manner [Pesu 2006]; HCT-8 cell [Wanyiri 2007]; Hep-G2 cell (limiting amounts of furin) [Benjannet 2006]; absent from LoVo-C5 cells [Benjannet 2006]; plasma [Benjannet 2006]; airway cell [Bruns 2007]; smooth muscle cell [Tellier 2007]; endocrine pancreas [Portela-Gomes 2008]; exocrine pancreas [Portela-Gomes 2008]; present in glucagon cells, absent from insulin cells, somatostatin cells and pancreatic polypeptide cells [Portela-Gomes 2008]; pituitary gland (expresses PC1/3 and PC2) [Hook 2009]; HT-1080 cell [Coppola 2008, Remacle 2010, Arsenault 2012]; HaCaT cell [Huynh 2009]; keratinocyte [Huynh 2009]; Colo-16 cell [Huynh 2009]; breast cancer cell [Dragulescu-Andrasi 2009, Wang 2010, Basak 2010, Remacle 2010]; MCF-7 cell [Wang 2010, Remacle 2010]; MDA-MB-453 cell [Wang 2010]; ovary cancer cell [Wang 2010]; SK-BR-3 cell [Wang 2010]; SKOV-3 cell [Wang 2010]; colonic cancer cell [Basak 2010]; HT-29 cell [Basak 2010]; MDA-MB-231 cell [Basak 2010, Hajdin 2010, Harihar 2014]; glomerular epithelial cell [Cousin 2009]; colorectal carcinoma LoVo cell line is devoid of furin activity [Cousin 2009]; glioma cell [Remacle 2010]; U-251 MG cell [Remacle 2010]; HTR-8/SVneo cell (extravillous cells) [Zhou 2009]; furin is ubiquitously expressed [Zhou 2009]; placenta (furin is highly expressed in placental villi during early pregnancy, specifically in trophoblast column and trophoblast shell, regions where highly invasive cytotrophoblast cells invade the maternal decidua during human placentation) [Zhou 2009]; trophoblast [Zhou 2009]; Hep-G2 cell [Bourne 2011, Tay 2012]; RD cell [Hajdin 2010]; Rh-30 cell [Hajdin 2010]; Rh-4 cell [Hajdin 2010]; Huh-7 cell (infected by heaptitis C virus) [Presser 2011]; cytotrophoblast (primary) [Zhou 2013]; placenta (proprotein convertase furin is highly expressed in syncytial trophoblast in the first trimester human placentas, and expression of furin in the syncytiotrophoblast is significantly lower in the placentas from pre-eclamptic patients as compared with their gestational age-matched control placentas) [Zhou 2013]; syncytial trophoblast (proprotein convertase furin is highly expressed in syncytial trophoblast in the first trimester human placentas, and expression of furin in the syncytiotrophoblast is significantly lower in the placentas from pre-eclamptic patients as compared with their gestational age-matched control placentas) [Zhou 2013]
Source tissue in Homo sapiens: KBM-7 cell [Tafesse 2014]; HEK-293T cell [Tse 2014]; ubiquitous expression, although furin is expressed universally, expression levels vary and can be quite low depending on tissue types [Tse 2014]; A-253 cell [Fu 2015]; Detroit 562 cell [Fu 2015]; squamous cell carcinoma cell [Fu 2015]; C8161.9 cell [Harihar 2014]; HeLa cell [Harihar 2014]; MDA-MB-435 cell [Harihar 2014]; MelJuSo cell [Harihar 2014]; the enzyme is constitutively expressed in all cell lines. No enzyme activity in LoVo colorectal carcinoma cells [Harihar 2014]; HEP-3B cell [Tay 2012]; Huh-7 cell [Tay 2012]; cellular furin abundance in five human cell lines is shown to be strongly correlated with productive infectious bronchitis virus, IBV, infection, cells expressing furin, overview [Tay 2012]; NCI-H1299 cell [Tay 2012]; brain [Pearce 2019]; carcinoma cell [Pearce 2019]; lung [Pearce 2019]; B16-F1 cell [Ginefra 2018]; melanoma cell [Ginefra 2018]; A-549 cell [Van Lam van 2019]; HEK-293E cell [Ortutay 2015]; JURKAT cell [Ortutay 2015]
Post-translational modification in Homo sapiens: glycoprotein [Pearce 2019, Van Lam van 2019]; proteolytic modification (after autocleavage, proprotein convertases (PCs) exit the endoplasmatic reticulum. They remain bound to their inhibitory cleaved prosegments in latent form until arrival at the cell surface or, in the case of furin, in acidic endosomes, probably to avoid precocious activation or degradation of their substrates. Activated furin can then recycle from endosomes to the trans-Golgi network by binding to specific adaptors in the cytosol) [Ginefra 2018]; glycoprotein (N-glycosylation is necessary for the proper folding and catalytic activity of plant produced or commercial human furin (NEB). Plant-produced human furin treated with PNGase F and Endo H does not exhibit cleavage activity. Similarly, when commercial human furin (NEB) is treated with commercial Endo H or PNGase F, no cleavage is observed for the substrate PA83) [Mamedov 2019]
Variants in Homo sapiens: furin cleavage-site mutant, neither trifluoperazine-induced nor basal shedding causes P-stalk accumulation [Anders 2006]; point mutations of sites A, B and C of furin P1A promoter. Mutations of site A and more importantly site B decreases Sox9-induced promoter activity, while mutations of both A and B sites result in only slight but nonsignificant additional inhibition. Mutation of site C does not reduce Sox9 activity [Guimont 2007]; R1584A/R1585A (mutations efficiently protect the C-propeptide cleavage from furin activity. In absence of furin activity, bone morphogenetic protein-1 is capable of processing the C-propeptide even though less efficiently than furin) [Bonod-Bidaud 2007]; D153A (inactive furin mutant, fails to up-regulate interferon gamma protein) [Pesu 2006]; H66L (profurin mutant, shows no measurable effect on propeptide excision relative to the control (65% mature furin). No effect on the pH-triggered activation and propeptide release or on the trypsin-mediated unmasking of furin) [Feliciangeli 2006]; H69K (profurin mutant, 80% reduced efficiency of propeptide excision, fails to be activated by acidic pH or trypsinolysis) [Feliciangeli 2006]; H69L (profurin mutant, 70% reduced efficiency of propeptide excision. Completely blocked ability of acid pH to trigger furin activation and propeptide cleavage but shows no effect on the trypsin-mediated activation step. Propeptide fails to dissociate from mature furin) [Feliciangeli 2006]; R75A (profurin mutant, substitution at the P1 position of the internal cleavage site, which blocks profurin activation but not propeptide excision or endoplasmic reticulum export of the furin-propeptide complex. No effect on the folding of the catalytic domain but blocked sensitivity of the furin-propeptide complex to acid pH) [Feliciangeli 2006]; FD11 cell line, deficient in furin protease, processing of furin-site-containing glycoproteins is abrogated [Follis 2006]; D153N (is catalytically inert, is efficiently synthesized but inefficiently processed and secreted and therefore is difficult to be purified. Is incapable of self-activation, is less active than the wild-type) [Gawlik 2009]; D4K (is readily isolated from the medium using metal-chelating chromatography, is less active than the wild-type) [Gawlik 2009]; G (is readily isolated from the medium using metal-chelating chromatography, is less active than the wild-type) [Gawlik 2009]; G5 (is readily isolated from the medium using metal-chelating chromatography, is less active than the wild-type) [Gawlik 2009]
Variants in Homo sapiens: G6 (is readily isolated from the medium using metal-chelating chromatography, is less active than the wild-type) [Gawlik 2009]; H6 (is readily isolated from the medium using metal-chelating chromatography, is less active than the wild-type) [Gawlik 2009]; K117P (mutation does not affect the efficiency of autocatalytic processing and the resulting secretory mutants are capable of prodomain processing at the primary cleavage site Arg-Thr-Lys-Arg107-Asp108. Is readily isolated from the medium using metal-chelating chromatography, is less active than the wild-type) [Gawlik 2009]; K74G/R75G (secondary cleavage sites are inactivated, is incapable of self-activation) [Gawlik 2009]; K74G/R75G/R107G (is incapable of self-activation) [Gawlik 2009]; K74G/R75G/R89G (is incapable of self-activation) [Gawlik 2009]; K74G/R75G/R89G/R107G (is incapable of self-activation) [Gawlik 2009]; R107G (primary cleavage sites are inactivated, is incapable of self-activation) [Gawlik 2009]; R89G (efficiency of self-activation of the mutant in which the tertiary cleavage site (Arg-Leu-Gln-Arg89Q-Glu90) is inactivated, is significantly reduced compared to that of wild-type furin) [Gawlik 2009]; R89G/R107G (is incapable of self-activation) [Gawlik 2009]; construction of an immunoproapoptotic molecule with antitumor activity: Her2-antigen e23sFv-TD-tBID with a 10-amino acid residue furin cleavage sequence. Purified e23sFv-TD-tBID protein recognized breast cancer cells from patients and preserved the ability to kill HER2-positive tumor cells after incubation in human serum [Wang 2010]; furin-deficient LoVo cells are uncapable to process pro-B-type natriuretic peptide, coexpression of human wild-type furin compensates and results in effective pro-B-type natriuretic peptide cleavage. Suppression of furin in HEK-293 cells by siRNA leads to the same result, overview [Semenov 2009]; knockdown of furin expression by siRNA significantly inhibits invasion and migration of HTR8/SVneo cells, with corresponding decrease of matrix metalloproteinase-9, MMP-9, activities. In contrast, overexpression of furin markedly increases cell invasion and migration, accompanied by significant increase of MMP-9 activities. Furthermore, furin siRNA significantly increases the levels of both tissue inhibitors of MMPs, TIMP-1 and -2, overview. Proliferation of HTR8/SVneo cells is inhibited by furin siRNA [Zhou 2009]; furin siRNA efficiently inhibits furin expression, expression of enzyme-specific siRNA in choriocarcinoma cells inhibits cell fusion [Zhou 2013]
Variants in Homo sapiens: knockdown of the enzyme expression in C8161.9, MelJuSo, and HeLa cells by shRNA [Harihar 2014]; enhancement of productive IBV infection by knockin of furin in A-549 cells [Tay 2012]; expression and purification of nonglycosylated human furin using the BacMam technology and site-directed mutagenesis of the glycosylation sites. Recombinant nonglycosylated furin produced using this system retains full proteolytic activity indistinguishable from that of the glycosylated protein [Pearce 2019]; N387D/N440D (site-directed mutagenesis, mutation of glycosylation sites) [Pearce 2019]; D46A (a loss-of-function furin mutant) [Ortutay 2015]; retroviral deletion of furin from HEK 293E cells [Ortutay 2015]; engineering of the human furin gene for expression in plants, the production of a functional active recombinant truncated human furin in Nicotiana benthamiana plants. The signal peptide (amino acids 1-25) is removed from the furin sequence, and Nicotiana tabacum PR-1a signal peptide (MGFVLFSQLPSFLLVSTLLLFLVISHSCRA) is added to the N-terminus. The KDEL sequence (the endoplasmic reticulum retention signal) and the His6 tag (the affinity purification tag) are added to the C-terminus. A truncated form of furin (amino acids 26-595) is expressed with a PR-1a signal peptide at N-terminus and His6-KDEL at C-terminus [Mamedov 2019]
Subunits in Homo sapiens: secondary structure of furin prodomain protein, overview [Basak 2010]; x * 55000, soluble furin, SDS-PAGE [Basak 2009]; homodimer (2 * 53446, recombinant prodomain-processed, nonglycosylated aa108-574-TEV-FLAG-His6 N387D/N440D mutant, mass spectrometry) [Pearce 2019]
Molecular weight in Homo sapiens: x * 60000-65000, Western blot analysis, PC1/3 and PC2 [Hook 2009]; 55000 Da (x * 55000, soluble furin, SDS-PAGE) [Basak 2009]
pH optimum in Homo sapiens: 6 (acetyl-Arg-Ser-Lys-Arg-4-methylcoumaryl 7-amide) [Jean 1993]; 7 (hydrolysis tert-butyloxycarbonyl-RVRR-4-methylcoumaryl-7-amide) [Dufour 2005]; 7-7.5 [Izidoro 2009]; 7.5 (assay at) [Parker 2010, Hada 2013, Mamedov 2019]; 7.4 (assay at) [Basak 2010]; 7 (assay at) [Becker 2010, Dahms 2014, Hardes 2017]
pH range in Homo sapiens: 6-8.5 (more than 50% of activity maximum at pH 6.0 and 8.5) [Molloy 1992]; 5-6.5 (5: about 35% of activity maximum, 6.5: about 15% of activity maximum, mouse, acetyl-Arg-Ser-Lys-Arg-4-methylcoumarin 7-amide) [Jean 1993]; 6-8 (pH 6.0: about 70% of maximal activity, pH 8.0: about 65% of maximal activity) [Dufour 2005]; 6-7.5 (influenza deltaK-Fujian-like H5N1 peptide is the best furin substrate between pH 6-7.5. At pH 6, all Fujian-like peptides are cleaved with lower kinetics as compared to pH 7.5. Low pathogenic Mexico H5N2 peptide and highly pathogenic Queretaro H5N2 peptide are not processed by furin at either pH 7.5 or 6) [Pasquato 2008]; pH-profiles of furin activity in the presence and absence of salts, e.g. KCl. The pK1 values for the pH-profiles of hydrolysis of all four substrates in the presence of KCl are lower than those in its absence [Izidoro 2009]
Temperature optimum in Homo sapiens: 37 °C (assay at) [Izidoro 2009, Basak 2010, Becker 2010, Dahms 2014, Hada 2013]; 25 °C (assay at) [Parker 2010, Mamedov 2019]; 37 assay at [Remacle 2010]; 22 °C (assay at room temperature) [Hardes 2017]
pH stability in Homo sapiens: a positively-charged Lys residue replacing His43 in the 16-49 fragment imparts stability to the super-secondary structure of the furin prodomain at both acidic and neutral pH [Bhattacharjya 2007]
Storage in Homo sapiens: -70°C, 26% loss of activity of furin mutant hFUR713t, 21% loss of activity of soluble furin after 3 weeks, optimal conditions of conservation are at 50% glycerol [Vidricaire 1993]
Crystal structure in Homo sapiens: purified recombinant enzyme in complex with inhibitors m-guanidinomethyl-phenylacetyl-Arg-Val-Arg-(amidomethyl)-benzamidine or phenylacetyl-Arg-Val-Arg-(amidomethyl)-benzamidine, mixing of 7.5 mg/ml enzyme with 0.290 mM m-guanidinomethyl-phenylacetyl-Arg-Val-Arg-(amidomethyl)-benzamidine and 3 mM phenylacetyl-Arg-Val-Arg-(amidomethyl)-benzamidine, respectively, and 50 mM Tris, pH 8.5, 2.8 M sodium formate and 0.015 mM Cymal-7, at 30°C, displacement of the highly potent inhibitor m-guanidinomethyl-phenylacetyl-Arg-Val-Arg-(amidomethyl)-benzamidine by competitive soaking with excessive amounts of the less potent phenylacetyl-Arg-Val-Arg-(amidomethyl)-benzamidine, X-ray diffraction structure determination and analysis at 2.7 A resolution [Dahms 2014]; purified furin in complex with a non-substrate-like small molecule inhibitor N,N'-[[(1S,3R,4R,6S)-4-carbamimidamido-6-(4-carbamimidamidoanilino)cyclohexane-1,3-diyl]bis(oxy-4,1-phenylene)]diguanidine, hexagonal crystals of unliganded furin are soaked in a 5 mM solution of inhibitor in 100 mM MES, pH 5.5, 200 mM K/NaH2PO4, 1 mM CaCl2, 10% DMSO, and 3.4 mM NaCl for 16 h, X-ray diffraction structure determination and analysis at 1.9 A resolution [Dahms 2017]; purified recombinant furin mutant N387D/N440D in nonglycosylated apo-form, vapor diffusion method, 400 nl of 6 mg/ml of apo-furin (aa108-574-TEV-FLAG-His6 N387D/N440D) in 10 mM HEPES, pH 7.5, 150 mM NaCl, and 5 mM CaCl2, is mixed with 400 nl of crystallization solution containing 11-13% PEG 8000, 0.11-0.16 M potassium dihydrogen phosphate, and 0.1 M HEPES, pH 7.5, at 4°C, X-ray diffraction structure determination and analysis at 1.89 A resolution. The nonglycosylated furin protein reliably forms extremely durable apo crystals that diffract to high resolution, crystals are stable at 4°C for over one year. Digestion with TEV protease for the removal of the His6 and FLAG tags is not necessary for crystallization [Pearce 2019]; purified recombinant His-tagged enzyme in complexes with three peptide-derived inhibitors, vapor diffusion method, mixing of 9 mg/ml protein in 10 mM HEPES, pH 7.5, 100 mM NaCl, and 2 mM CaCl2, with an equal volume of crystallization solution containing 100 mM MES, 200 mM K/NaH2PO4, pH 5.5-6.0, 3-4 M NaCl, and 3% dimethyl sulfoxide, and equilibration against reservoir solution containing 3-4 M NaCl, 20°C, crystals are soaked for about 16 h in a soaking solution conatining 3.16 M NaCl, 100 mM MES/NaOH, pH 5.5, 200 mM Na/KH2PO4, and 1 mM CaCl2 and supplemented with 2 mM Arg-Arg-Arg-Val-Arg-4-aminomethyl-benzamidine, or 1 mM phenylacetyl-Cit-Val-Arg-4-aminomethyl-benzamidine, or 1 mM 4-aminomethyl-phenylacetyl-Arg-Tle-Arg-4-aminomethyl-benzamidine, X-ray diffraction structure determination and analysis at 1.9-2.0 A resolution [Dahms 2018]

References:
[Creemers 1995] Creemers, J.W.M.; Vey, M.; Schäfer, W.; Ayoubi, T.A.Y.; Roebroek, A.J.M.; Klenk, H.D.; Garten, W.; van de Ven, W.J.M. Endoproteolytic cleavage of its propeptide is a prerequisite for efficient transport of furin out of the endoplasmic reticulum (1995), J. Biol. Chem., 270, 2695-2702.
[Molloy 1992] Molloy, S.S.; Bresnahan, P.A.; Leppla, S.H.; Klimpel, K.R.; Thomas, G. Human furin is a calcium-dependent serine endoprotease that recognizes the sequence Arg-X-X-Arg and efficiently cleaves anthrax toxin protective antigen (1992), J. Biol. Chem., 267, 16396-16402.
[Vidricaire 1993] Vidricaire, G.; Denault, J.B.; Leduc, R. Characterization of a secreted form of human furin endoprotease (1993), Biochem. Biophys. Res. Commun., 195, 1011-1018.
[Jean 1993] Jean, F.; Basak, A.; Rondeau, N.; Benjannet, S.; Hendy, G.N.; Seidah, N.G. Enzymic characterization of murine and human prohormone convertase-1 (mPC1 and hPC1) expressed in mammalian GH4C1 cells (1993), Biochem. J., 292, 891-900.
[Krysan 1999] Krysan, D.J.; Rockwell, N.C.; Fuller, R.S. Quantitative characterization of furin specificity. Energetics of substrate discrimination using an internally consistent set of hexapeptidyl methylcoumarinamides (1999), J. Biol. Chem., 274, 23229-23234.
[Cameron 2000] Cameron, A.; Appel, J.; Houghten, R.A.; Lindberg, I. Polyarginines are potent furin inhibitors (2000), J. Biol. Chem., 275, 36741-36749.
[Wang 2004] Wang, P.; Tortorella, M.; England, K.; Malfait, A.M.; Thomas, G.; Arner, E.C.; Pei, D. Proprotein convertase furin interacts with and cleaves pro-ADAMTS4 (aggrecanase-1) in the trans-Golgi network (2004), J. Biol. Chem., 279, 15434-15440.
[Koo 2006] Koo, B.H.; Longpre, J.M.; Somerville, R.P.; Alexander, J.P.; Leduc, R.; Apte, S.S. Cell-surface processing of pro-ADAMTS9 by furin (2006), J. Biol. Chem., 281, 12485-12494.
[Anders 2006] Anders, L.; Mertins, P.; Lammich, S.; Murgia, M.; Hartmann, D.; Saftig, P.; Haass, C.; Ullrich, A. Furin-, ADAM 10-, and gamma-secretase-mediated cleavage of a receptor tyrosine phosphatase and regulation of beta-catenins transcriptional activity (2006), Mol. Cell. Biol., 26, 3917-3934.
[Dufour 2005] Dufour, E.K.; Desilets, A.; Longpre, J.M.; Leduc, R. Stability of mutant serpin/furin complexes: dependence on pH and regulation at the deacylation step (2005), Protein Sci., 14, 303-315.
[Han 2007] Han, J.; Gu, J.; Chi, C. Possible role of histone H1 in the regulation of furin-dependent proprotein processing (2007), Acta Biochim. Biophys. Sin., 39, 173-180.
[Guimont 2007] Guimont, P.; Grondin, F.; Dubois, C.M. Sox9-dependent transcriptional regulation of the proprotein convertase furin (2007), Am. J. Physiol. Cell Physiol., 293, C172-C183.
[Kurmanova 2007] Kurmanova, A.; Llorente, A.; Polesskaya, A.; Garred, O.; Olsnes, S.; Kozlov, J.; Sandvig, K. Structural requirements for furin-induced cleavage and activation of Shiga toxin (2007), Biochem. Biophys. Res. Commun., 357, 144-149.
[Bonod-Bidaud 2007] Bonod-Bidaud, C.; Beraud, M.; Vaganay, E.; Delacoux, F.; Font, B.; Hulmes, D.J.; Ruggiero, F. Enzymatic cleavage specificity of the proalpha1(V) chain processing analysed by site-directed mutagenesis (2007), Biochem. J., 405, 299-306.
[Bhattacharjya 2007] Bhattacharjya, S.; Xu, P.; Wang, P.; Osborne, M.J.; Ni, F. Conformational analyses of a partially-folded bioactive prodomain of human furin (2007), Biopolymers, 86, 329-344.
[Pesu 2006] Pesu, M.; Muul, L.; Kanno, Y.; OShea, J.J. Proprotein convertase furin is preferentially expressed in T helper 1 cells and regulates interferon gamma (2006), Blood, 108, 983-985.
[Page 2007] Page, R.E.; Klein-Szanto, A.J.; Litwin, S.; Nicolas, E.; Al-Jumaily, R.; Alexander, P.; Godwin, A.K.; Ross, E.A.; Schilder, R.J.; Bassi, D.E. Increased expression of the pro-protein convertase furin predicts decreased survival in ovarian cancer (2007), Cell. Oncol., 29, 289-299.
[Wanyiri 2007] Wanyiri, J.W.; OConnor, R.; Allison, G.; Kim, K.; Kane, A.; Qiu, J.; Plaut, A.G.; Ward, H.D. Proteolytic processing of the Cryptosporidium glycoprotein gp40/15 by human furin and by a parasite-derived furin-like protease activity (2007), Infect. Immun., 75, 184-192.
[Feliciangeli 2006] Feliciangeli, S.F.; Thomas, L.; Scott, G.K.; Subbian, E.; Hung, C.H.; Molloy, S.S.; Jean, F.; Shinde, U.; Thomas, G. Identification of a pH sensor in the furin propeptide that regulates enzyme activation (2006), J. Biol. Chem., 281, 16108-16116.
[Benjannet 2006] Benjannet, S.; Rhainds, D.; Hamelin, J.; Nassoury, N.; Seidah, N.G. The proprotein convertase (PC) PCSK9 is inactivated by furin and/or PC5/6A: functional consequences of natural mutations and post-translational modifications (2006), J. Biol. Chem., 281, 30561-30572.
[Bruns 2007] Bruns, J.B.; Carattino, M.D.; Sheng, S.; Maarouf, A.B.; Weisz, O.A.; Pilewski, J.M.; Hughey, R.P.; Kleyman, T.R. Epithelial Na+ channels are fully activated by furin- and prostasin-dependent release of an inhibitory peptide from the gamma-subunit (2007), J. Biol. Chem., 282, 6153-6160.
[Pasquato 2008] Pasquato, A.; Seidah, N.G. The H5N1 influenza variant Fujian-like hemagglutinin selected following vaccination exhibits a compromised furin cleavage: Neurological consequences of highly pathogenic Fujian H5N1 strains (2008), J. Mol. Neurosci., 35, 339-343.
[Tellier 2007] Tellier, E.; Negre-Salvayre, A.; Bocquet, B.; Itohara, S.; Hannun, Y.A.; Salvayre, R.; Auge, N. Role for furin in tumor necrosis factor alpha-induced activation of the matrix metalloproteinase/sphingolipid mitogenic pathway (2007), Mol. Cell. Biol., 27, 2997-3007.
[Portela-Gomes 2008] Portela-Gomes, G.M.; Grimelius, L.; Stridsberg, M. Prohormone convertases 1/3, 2, furin and protein 7B2 (Secretogranin V) in endocrine cells of the human pancreas (2008), Regul. Pept., 146, 117-124.
[Follis 2006] Follis, K.E.; York, J.; Nunberg, J.H. Furin cleavage of the SARS coronavirus spike glycoprotein enhances cell-cell fusion but does not affect virion entry (2006), Virology, 350, 358-369.
[Komiyama 2009] Komiyama, T.; Coppola, J.M.; Larsen, M.J.; van Dort, M.E.; Ross, B.D.; Day, R.; Rehemtulla, A.; Fuller, R.S. Inhibition of furin/PC-catalyzed surface and intracellular processing by small molecules (2009), J. Biol. Chem., 284, 15729-15738.
[Hook 2009] Hook, V.; Funkelstein, L.; Toneff, T.; Mosier, C.; Hwang, S.R. Human pituitary contains dual cathepsin L and prohormone convertase processing pathway components involved in converting POMC into the peptide hormones ACTH, alpha-MSH, and beta-endorphin (2009), Endocrine, 35, 429-437.
[Ikonomov 2009] Ikonomov, O.C.; Fligger, J.; Sbrissa, D.; Dondapati, R.; Mlak, K.; Deeb, R.; Shisheva, A. Kinesin adapter JLP links PIKfyve to microtubule-based endosome-to-trans-Golgi network traffic of furin (2009), J. Biol. Chem., 284, 3750-3761.
[Coppola 2008] Coppola, J.M.; Bhojani, M.S.; Ross, B.D.; Rehemtulla, A. A small-molecule furin inhibitor inhibits cancer cell motility and invasiveness (2008), Neoplasia, 10, 363-370.
[Huynh 2009] Huynh, T.T.; Chan, K.S.; Piva, T.J. Effect of ultraviolet radiation on the expression of pp38MAPK and furin in human keratinocyte-derived cell lines (2009), Photodermatol. Photoimmunol. Photomed., 25, 20-29.
[Gawlik 2009] Gawlik, K.; Shiryaev, S.A.; Zhu, W.; Motamedchaboki, K.; Desjardins, R.; Day, R.; Remacle, A.G.; Stec, B.; Strongin, A.Y. Autocatalytic activation of the furin zymogen requires removal of the emerging enzymes N-terminus from the active site (2009), PLoS ONE, 4, e5031.
[Izidoro 2009] Izidoro, M.A.; Gouvea, I.E.; Santos, J.A.; Assis, D.M.; Oliveira, V.; Judice, W.A.; Juliano, M.A.; Lindberg, I.; Juliano, L. A study of human furin specificity using synthetic peptides derived from natural substrates, and effects of potassium ions (2009), Arch. Biochem. Biophys., 487, 105-114.
[Parker 2010] Parker, M.W.; Hellman, L.M.; Xu, P.; Fried, M.G.; Vander Kooi, C.W. Furin processing of semaphorin 3F determines its anti-angiogenic activity by regulating direct binding and competition for neuropilin (2010), Biochemistry, 49, 4068-4075.
[Dragulescu-Andrasi 2009] Dragulescu-Andrasi, A.; Liang, G.; Rao, J. In vivo bioluminescence imaging of furin activity in breast cancer cells using bioluminogenic substrates (2009), Bioconjug. Chem., 20, 1660-1666.
[Wang 2010] Wang, F.; Ren, J.; Qiu, X.C.; Wang, L.F.; Zhu, Q.; Zhang, Y.Q.; Huan, Y.; Meng, Y.L.; Yao, L.B.; Chen, S.Y.; Xu, Y.M.; Yang, A.G. Selective cytotoxicity to HER2-positive tumor cells by a recombinant e23sFv-TD-tBID protein containing a furin cleavage sequence (2010), Clin. Cancer Res., 16, 2284-2294.
[Semenov 2009] Semenov, A.G.; Postnikov, A.B.; Tamm, N.N.; Seferian, K.R.; Karpova, N.S.; Bloshchitsyna, M.N.; Koshkina, E.V.; Krasnoselsky, M.I.; Serebryanaya, D.V.; Katrukha, A.G. Processing of pro-brain natriuretic peptide is suppressed by O-glycosylation in the region close to the cleavage site (2009), Clin. Chem., 55, 489-498.
[Basak 2010] Basak, A.; Chen, A.; Scamuffa, N.; Mohottalage, D.; Basak, S.; Khatib, A.M. Blockade of furin activity and furin-induced tumor cells malignant phenotypes by the chemically synthesized human furin prodomain (2010), Curr. Med. Chem., 17, 2214-2221.
[Cousin 2009] Cousin, C.; Bracquart, D.; Contrepas, A.; Corvol, P.; Muller, L.; Nguyen, G. Soluble form of the (pro)renin receptor generated by intracellular cleavage by furin is secreted in plasma (2009), Hypertension, 53, 1077-1082.
[Remacle 2010] Remacle, A.G.; Gawlik, K.; Golubkov, V.S.; Cadwell, G.W.; Liddington, R.C.; Cieplak, P.; Millis, S.Z.; Desjardins, R.; Routhier, S.; Yuan, X.W.; Neugebauer, W.A.; Day, R.; Strongin, A.Y. Selective and potent furin inhibitors protect cells from anthrax without significant toxicity (2010), Int. J. Biochem. Cell Biol., 42, 987-995.
[Becker 2010] Becker, G.L.; Sielaff, F.; Than, M.E.; Lindberg, I.; Routhier, S.; Day, R.; Lu, Y.; Garten, W.; Steinmetzer, T. Potent inhibitors of furin and furin-like proprotein convertases containing decarboxylated P1 arginine mimetics (2010), J. Med. Chem., 53, 1067-1075.
[Hagiwara 2010] Hagiwara, S.; Murakumo, Y.; Mii, S.; Shigetomi, T.; Yamamoto, N.; Furue, H.; Ueda, M.; Takahashi, M. Processing of CD109 by furin and its role in the regulation of TGF-beta signaling (2010), Oncogene, 29, 2181-2191.
[Zhou 2009] Zhou, Z.; Shen, T.; Zhang, B.H.; Lv, X.Y.; Lin, H.Y.; Zhu, C.; Xue, L.Q.; Wang, H. The proprotein convertase furin in human trophoblast: Possible role in promoting trophoblast cell migration and invasion (2009), Placenta, 30, 929-938.
[Basak 2009] Basak, A.; Khatib, A.M.; Mohottalage, D.; Basak, S.; Kolajova, M.; Bag, S.S.; Basak, A. A novel enediynyl peptide inhibitor of furin that blocks processing of proPDGF-A, B and proVEGF-C (2009), PLoS ONE, 4, e7700.
[Susan-Resiga 2011] Susan-Resiga, D.; Essalmani, R.; Hamelin, J.; Asselin, M.C.; Benjannet, S.; Chamberland, A.; Day, R.; Szumska, D.; Constam, D.; Bhattacharya, S.; Prat, A.; Seidah, N.G. Furin is the major processing enzyme of the cardiac-specific growth factor bone morphogenetic protein 10 (2011), J. Biol. Chem., 286, 22785-22794.
[Arsenault 2012] Arsenault, D.; Lucien, F.; Dubois, C.M. Hypoxia enhances cancer cell invasion through relocalization of the proprotein convertase furin from the trans-golgi network to the cell surface (2012), J. Cell. Physiol., 227, 789-800.
[Bourne 2011] Bourne, G.L.; Grainger, D.J. Development and characterisation of an assay for furin activity (2011), J. Immunol. Methods, 364, 101-108.
[Hajdin 2010] Hajdin, K.; DAlessandro, V.; Niggli, F.K.; Schaefer, B.W.; Bernasconi, M. Furin targeted drug delivery for treatment of rhabdomyosarcoma in a mouse model (2010), PLoS ONE, 5, e10445.
[Presser 2011] Presser, L.D.; Haskett, A.; Waris, G. Hepatitis C virus-induced furin and thrombospondin-1 activate TGF-beta1: role of TGF-beta1 in HCV replication (2011), Virology, 412, 284-296.
[Dahms 2014] Dahms, S.O.; Hardes, K.; Becker, G.L.; Steinmetzer, T.; Brandstetter, H.; Than, M.E. X-ray structures of human furin in complex with competitive inhibitors (2014), ACS Chem. Biol., 9, 1113-1118.
[Zhou 2013] Zhou, Z.; Zhang, Q.; Lu, X.; Wang, R.; Wang, H.; Wang, Y.L.; Zhu, C.; Lin, H.Y.; Wang, H. The proprotein convertase furin is required for trophoblast syncytialization (2013), Cell Death Dis., 4, e593-e602.
[Tafesse 2014] Tafesse, F.G.; Guimaraes, C.P.; Maruyama, T.; Carette, J.E.; Lory, S.; Brummelkamp, T.R.; Ploegh, H.L. GPR107, a G-protein-coupled receptor essential for intoxication by Pseudomonas aeruginosa exotoxin A, localizes to the Golgi and is cleaved by furin (2014), J. Biol. Chem., 289, 24005-24018.
[Tse 2014] Tse, L.V.; Hamilton, A.M.; Friling, T.; Whittaker, G.R. A novel activation mechanism of avian influenza virus H9N2 by furin (2014), J. Virol., 88, 1673-1683.
[Fu 2015] Fu, J.; Zhang, J.; Gong, Y.; Testa, C.L.; Klein-Szanto, A.J. Regulation of HIF-1 alpha by the proprotein convertases furin and PC7 in human squamous carcinoma cells (2015), Mol. Carcinog., 54, 698-706.
[Harihar 2014] Harihar, S.; Pounds, K.M.; Iwakuma, T.; Seidah, N.G.; Welch, D.R. Furin is the major proprotein convertase required for KISS1-to-Kisspeptin processing (2014), PLoS ONE, 9, e84958.
[Hada 2013] Hada, K.; Isshiki, K.; Matsuda, S.; Yuasa, K.; Tsuji, A. Engineering of alpha1-antitrypsin variants with improved specificity for the proprotein convertase furin using site-directed random mutagenesis (2013), Protein Eng. Des. Sel., 26, 123-131.
[Tay 2012] Tay, F.P.; Huang, M.; Wang, L.; Yamada, Y.; Liu, D.X. Characterization of cellular furin content as a potential factor determining the susceptibility of cultured human and animal cells to coronavirus infectious bronchitis virus infection (2012), Virology, 433, 421-430.
[Dahms 2017] Dahms, S.O.; Jiao, G.S.; Than, M.E. Structural studies revealed active site distortions of human furin by a small molecule inhibitor (2017), ACS Chem. Biol., 12, 1211-1216 .
[Pearce 2019] Pearce, K.; Overton, L.; Gampe, R.; Barrett, G.; Taylor, J.; McKee, D.; Campobasso, N.; Nolte, R.; Reid, R. BacMam production and crystal structure of nonglycosylated apo human furin at 1.89 A resolution (2019), Acta Crystallogr. Sect. F, 75, 239-245 .
[Dahms 2018] Dahms, S.O.; Hardes, K.; Steinmetzer, T.; Than, M.E. X-ray structures of the proprotein convertase furin bound with substrate analogue inhibitors reveal substrate specificity determinants beyond the S4 pocket (2018), Biochemistry, 57, 925-934 .
[Ginefra 2018] Ginefra, P.; Filippi, B.G.H.; Donovan, P.; Bessonnard, S.; Constam, D.B. Compartment-specific biosensors reveal a complementary subcellular distribution of bioactive furin and PC7 (2018), Cell Rep., 22, 2176-2189 .
[Hardes 2017] Hardes, K.; Ivanova, T.; Thaa, B.; McInerney, G.M.; Klokk, T.I.; Sandvig, K.; Kuenzel, S.; Lindberg, I.; Steinmetzer, T. Elongated and shortened peptidomimetic inhibitors of the proprotein convertase furin (2017), ChemMedChem, 12, 613-620 .
[Van Lam van 2019] Van Lam van, T.; Ivanova, T.; Hardes, K.; Heindl, M.R.; Morty, R.E.; Boettcher-Friebertshaeuser, E.; Lindberg, I.; Than, M.E.; Dahms, S.O.; Steinmetzer, T. Design, synthesis, and characterization of macrocyclic inhibitors of the proprotein convertase furin (2019), ChemMedChem, 14, 673-685 .
[Ortutay 2015] Ortutay, Z.; Oksanen, A.; Aittomaeki, S.; Ortutay, C.; Pesu, M. Proprotein convertase furin regulates T cell receptor-induced transactivation (2015), J. Leukoc. Biol., 98, 73-83 .
[Mamedov 2019] Mamedov, T.; Musayeva, I.; Acsora, R.; Gun, N.; Gulec, B.; Mammadova, G.; Cicek, K.; Hasanova, G. Engineering, and production of functionally active human furin in N. benthamiana plant in vivo post-translational processing of target proteins by furin in plants (2019), PLoS ONE, 14, e0213438 .